Prednisone
Organism: Homo sapiens

Receptors in cell-cell communication lists:
1. ABCC3 (ATP-binding cassette sub-family C member 3): listed by MetaLinksDB; metabolite activation; score 725
2. NR3C1 (Glucocorticoid receptor): listed by MetaLinksDB; metabolite activation; metabolite binding; score 978